ZNF383 (Homo sapiens): relations recorded in Comparative Toxicogenomics Database
Gene-to-gene relations here were derived automatically, often by joining two papers through a shared chemical. They need not mean that one gene acts on the other.

ZNF383 has its expression controlled by INS [PMID 28628672].
ZNF383 is affected by 3-isobutyl-1-methyl-7H-xanthine [PMID 28628672]; Arsenic Trioxide [PMID 15894607]; CGP 52608 [PMID 28238834]; N(alpha)-methyl-L-tryptophan [PMID 31054353]; acrylamide [PMID 32763439]; aflatoxin B1 [PMID 21641981, 27153756]; all-trans-retinoic acid [PMID 15894607]; antimycin A [PMID 33770205]; aristolochic acid A [PMID 33212167]; benzo[a]pyrene [PMID 22316170]; bisphenol F [PMID 28628672]; camptothecin [PMID 33770205]; copper(II) oxide [PMID 22077320]; cyclosporin A [PMID 25562108]; cytarabine [PMID 33770205]; dexamethasone [PMID 28628672]; doxorubicin [PMID 29803840]; ethyl methanesulfonate [PMID 23649840]; formaldehyde [PMID 23649840]; indometacin [PMID 28628672]; methyl methanesulfonate [PMID 23649840]; sodium arsenite [PMID 34032870]; temozolomide [PMID 31758290]; trichostatin A [PMID 28542535]; valproic acid [PMID 23179753].
ZNF383 is in a complex with RORA.